Organism: Mus musculus
Source: miRTarBase
Content: experimentally tested microRNA to target interactions; genes are those of the organism named

Weak evidence from HITS-CLIP聽, PMID 24038734 (2):
- Map4 (microtubule-associated protein 4)
- Tnfrsf10b (tumor necrosis factor receptor superfamily, member 10b)

microRNA: hsa-miR-6751-3p
